Pathway figure: Spatio-temporal analysis of type 2 diabetes mellitus based on differential expression networks
Paper: Spatio-temporal analysis of type 2 diabetes mellitus based on differential expression networks. Shao-Yan Sun, et al. Sci Rep. 2013;3:2268. PMC3721080, Figure 6
Automatic matches of the figure's words to Homo sapiens gene names (unchecked): PRCD, PRKCE, RS1, TNF, 140821, IRS2, POR, MTOR, C2

Caption: From left to right, the subnetworks correspond to adipose, muscle, and liver respectively. The subnetworks in the top level correspond to normal condition (WKY), and the subnetworks in disease condition (GK) are listed at the bottom level. Genes from WKY tissues are colored in white, while in green/red according to down/up-regulated sitations in GK. Given one tissue, all the differential interactions in IR pathway are casted to normal or disease strain. A green edge means that the corresponding two genes are strongly and negatively correlated, while red one indicates strongly positive correlation. The gray edges mean that though they are not differential interactions, but their two nodes (genes) are simultaneously differentially expressed.
